EC 3.4.23.15: renin (BRENDA) (part 2 of 9)
Reaction: cleavage of Leu-/- bond in angiotensinogen to generate angiotensin I

Protein (continued):
- saw-scaled viper; Echis ocellatus [Wilkinson 2017]
- transfected with human kidney renin RNA; Xenopus laevis [Faust 1987]
- transgenic expression in Ren2 rat; Mus musculus [Lastra 2009]
- transgenic expression in rat; Mus musculus [Whaley-Connell 2008]
- wild-type BPN and hypertensive BPH mice; Mus musculus [Uddin 2004]
- REM2 (Q8IYK8); Homo sapiens [Valencia 2006]
- REN (P00797); Homo sapiens [Bezencon 2009, Tice 2009, Fu 2017, Yan 2019]
- REN (Q6DYE7); Canis lupus familiaris [Bukhtiyarov 2007]

Reaction and mechanism:
- cleavage of Leu-/- bond in angiotensinogen to generate angiotensin I (inhibits vasorelaxation induced by nitroso albumin); Sus scrofa [Seo 1998]

Natural substrates and products:
- possible binding mechanism of prorenin and renin to the renin/prorenin receptor, overview; Rattus norvegicus [Nabi 2006]
- the main role of the enzyme is the intracellular generation of angiotensin; Mus musculus, Rattus norvegicus [Andrade 2002]
- tissue-specific renin-angiotensin system in pulmonary lymphangioleiomyomatosis in LAM cells promotes cell proliferation and migration together with LAM nodules, overview; Homo sapiens [Valencia 2006]
- angiotensinogen + H2O -> ?; Rattus norvegicus, Homo sapiens, Callithrix sp. [Yamauchi 1992, Campbell 1991, Evans 1990, Valdenaire 1999, Vlahos 1990]
- angiotensinogen + H2O -> ? (role in regulating blood pressure); Homo sapiens, Rattus norvegicus, Canis lupus familiaris, Equus caballus [Tree 1984, Norman 1991, Takaori 1993, Hosoi 1991, Sielecki 1989]
- angiotensinogen + H2O -> angiotensin I + angiotensinogen propeptide; Homo sapiens, Rattus norvegicus, Mus musculus, Oryctolagus cuniculus, Ovis aries, Felis catus [Valencia 2006, Nabi 2006, Garcia 2010, Riccioni 2009, Gonzalez-Villalobos 2010, Whaley-Connell 2010, Israili 2010, Takahashi 2010, Tice 2009, Yamaguchi 2009, Remen 2009, Chen 2010, Xu 2010, Burke 2010, Mende 2010, Schmieder 2009, Solomon 2009, Rademaker 2009, Puig 2009, Komers 2009, Pinto 2009, Duesing 2009, Moutzouri 2010, Tapaninen 2010a, Tapaninen 2010b]
- angiotensinogen + H2O -> angiotensin I + angiotensinogen propeptide; further papers [Politi 2009, Morales-Suarez-Varela 2010, Danser 2010, Schneider 2010, Hannila-Handelberg 2010, Santos 2009, Doulton 2009, Mueller 2010, Hollenberg 2010, Hanessian 2010, Girgih 2015, Riedel 2016, Ribeiro 2015]
- angiotensinogen + H2O -> angiotensin I + angiotensinogen propeptide (enzyme activity is increased in hypertensive mice); Mus musculus [Uddin 2004]
- angiotensinogen + H2O -> angiotensin I + angiotensinogen propeptide (high glucose concentration stimulates intracellular renin activity and angiotensin II generation in mesangial cells, mechanism, the renin-angiotensin system is involved in diabetic nephropathy, overview); Rattus norvegicus [Vidotti 2004]
- angiotensinogen + H2O -> angiotensin I + angiotensinogen propeptide (plasma aldosterone-to-renin ratio thresholds in plasma of healthy persons, patients with hypertension and those with additional adrenal adenomas, overview); Homo sapiens [Ferrari 2004]
- angiotensinogen + H2O -> angiotensin I + angiotensinogen propeptide (renin catalyses the rate-limiting step in the system and has unique specificity for its substrate angiotensinogen); Homo sapiens [Sever 2009]
- angiotensinogen + H2O -> angiotensin I + angiotensinogen propeptide (renin cleaves the Leu10-Leu11 bond); Homo sapiens [Ferrario 2010]
- angiotensinogen + H2O -> angiotensin I + angiotensinogen propeptide (renin is a highly specific enzyme for angiotensinogen); Homo sapiens [Kher 2009]
- angiotensinogen + H2O -> angiotensin I + angiotensinogen propeptide (renin is an active component of the local synovial renin-angiotensin system in rheumatoid arthritis, renin-angiotensin system in synovial fluid, overview); Homo sapiens [Cobankara 2005]
- angiotensinogen + H2O -> angiotensin I + angiotensinogen propeptide (the ratio of plasma renin activity to plasma aldosterone concentration is a screening test for primary aldosteronism, overview); Homo sapiens [Schwartz 2005]
- angiotensinogen + H2O -> angiotensin I + angiotensinogen propeptide (the ratio of plasma renin activity to plasma aldosterone concentration is a screening test for primary hyperaldosteronism, overview); Homo sapiens [Unger 2004]
- angiotensinogen + H2O -> angiotensin I + angiotensinogen propeptide (the renin-angiotensin system is responsible for regulation of blood pressure and electrolytic balance); Mus musculus [Elased 2005]

Substrates and products:
- the enzyme possesses no general protease activity; Echis ocellatus [Wilkinson 2017]
- 4-(4'-(dimethylaminophenylazo))-benzoyl-gamma-aminobutyryl-Ile-His-Pro-Phe-His-Leu-Val-Ile-His-Thr-EDANS + H2O -> 4-(4'-(dimethylaminophenylazo))-benzoyl-gamma-aminobutyryl-Ile-His-Pro-Phe-His-Leu + Val-Ile-His-Thr-EDANS; Canis lupus familiaris [Bukhtiyarov 2007]
- 4-(4-dimethylaminophenylazo)benzoic acid-IHPFHLVIHT-5-[(e-amino-ethyl)amino]naphthalene-1-sulfonic acid + H2O -> 4-(4-dimethylaminophenylazo)benzoic acid-IHPFHL + VIHT-5-[(e-amino-ethyl)amino]naphthalene-1-sulfonic acid (fluorogenic peptide); Homo sapiens [Holzman 1991]
- acetyl-Asp-Arg-Val-Tyr-Ile-His-Pro-Phe-His-Leu-Leu-Val-Tyr-Ser + H2O -> acetyl-Asp-Arg-Val-Tyr-Ile-His-Pro-Phe-His-Leu + Leu-Val-Tyr-Ser; Canis lupus familiaris [Bukhtiyarov 2007]
- aliskiren + H2O -> ?; Homo sapiens [Hong 2008]
- angiotensinogen + H2O -> angiotensin I + ?; Homo sapiens, Rattus norvegicus, Callithrix sp., Mus musculus [Norman 1991, Tokita 1995, Takaori 1993, Matoba 1978, Yamauchi 1992, Campbell 1991, Evans 1990, Valdenaire 1999, Pilote 1995, Shenoy 1997, Andrade 2002]
- angiotensinogen + H2O -> angiotensin I + ? (highly specific for Leu10-Leu11 bond in horse or rat angiotensinogen or Leu10-Val11 bond in human angiotensinogen, minimum sequence required: His-Pro-Phe-His-Leu-Leu-Val-Tyr); Homo sapiens [Inagami 1985]
- angiotensinogen + H2O -> angiotensin I + angiotensinogen propeptide; Bos taurus, Rattus norvegicus, Mus musculus, Homo sapiens [Hirose 1982, Vidotti 2004, Uddin 2004, Schwartz 2005, Unger 2004, Elased 2005, Ferrari 2004, Cobankara 2005, Udenigwe 2011, Wedatilake 2011, Kondo 2010]
- angiotensinogen + H2O -> angiotensin I + angiotensinogen propeptide (DRVYIHPFHLVIHNESTC); Homo sapiens [Yan 2019]
- angiotensinogen + H2O -> angiotensin I + angiotensinogen propeptide (the His-Pro-Phe motif of angiotensinogen is a crucial determinant of the substrate specificity of renin. Mutant angiotensinogens in which the Ile-His-Pro-Phe-His-Leu sequence at positions 5-10 of wild-type angiotensinogen is replaced by either His-Pro-Phe-His-Leu-Leu or Ala-Ile-His-Pro-Phe-His are cleaved by renin at the C-terminal side of residues 9 and 11, respectively, while wild-type angiotensinogen is cleaved at residue 10. A triple Ala substitution for the His-Pro-Phe motif of angiotensinogen prevents its cleavage by renin. In contrast, triple Ala substitution for residues 9-11, including the natural site of cleavage by renin, allows cleavage between the two Ala residues at positions 10 and 11); Homo sapiens [Nakagawa 2007]
- Arg-Glu(5-[(2-aminoethyl)amino]-naphthalene-1-sulfonic acid)-Ile-His-Pro-Phe-His-Leu-Val-Ile-His-Thr-Lys(4-(4-dimethylaminophenylazo)-benzoic acid)-Arg + H2O -> ? (commercial renin peptide substrate 1); Homo sapiens [Yuan 2006]
- Arg-Glu(EDANS)-Ile-His-Pro-Phe-His-Leu-Val-Ile-His-Thr-Lys(DABCYL)-Arg + H2O -> ?; Homo sapiens [Fu 2017]
- benzyloxycarbonyl-Pro-Phe-His-Leu-Leu-Val-Tyr-Ser-beta-naphthylamide + H2O -> ?; Sus scrofa [Inagami 1977]
- benzyloxycarbonyl-Pro-Phe-His-Leu-Leu-Val-Tyr-Ser-beta-naphthylamide + H2O -> benzyloxycarbonyl-Pro-Phe-His-Leu + Leu-Val-Tyr-Ser-beta-naphthylamide; Rattus norvegicus [Matoba 1978]
- DABCYL-c-Abu-Ile-His-Pro-Phe-His-Leu-Val-Ile-His-Thr-EDANS + H2O -> ?; Homo sapiens [Tice 2009]
- H-Asp-Arg-Val-Tyr-Ile-His-Pro-Phe-His-Leu-Val-Ile-His-Thr-Glu + H2O -> H-Asp-Arg-Val-Tyr-Ile-His-Pro-Phe-His-Leu + Val-Ile-His-Thr-Glu; Mus musculus, Sus scrofa [Slater 1981a]
- human angiotensinogen + H2O -> angiotensin I + VIHN (DRVYIHPFHLVIHN); Echis ocellatus [Wilkinson 2017]
- megsin + H2O -> ? (the protein which carries a naturally occurring His-Pro-Phe sequence, is cleaved by renin at the C-terminal side of the His-Pro-Phe-Leu-Phe sequence); Homo sapiens [Nakagawa 2007]
- N-methylanthranyl-Ile-His-Pro-Phe-His-Leu-Val-Ile-Thr-His-Lys-2,4-dinitrophenyl-D-Arg-D-Arg-NH2 + H2O -> N-methylanthranyl-Ile-His-Pro-Phe-His-Leu + Val-Ile-Thr-His-Lys-2,4-dinitrophenyl-D-Arg-D-Arg-NH2; Homo sapiens [Takahashi 2010]
- porcine angiotensinogen + H2O -> angiotensin I + angiotensinogen propeptide (DRVYIHPFHLLVYS); Echis ocellatus [Wilkinson 2017]
- recombinant ovine angiotensinogen from CHO cells + H2O -> angiotensin I + angiotensinogen propeptide; Homo sapiens [Yamashita 2016]
- recombinant ovine angiotensinogen from Escherichia coli + H2O -> angiotensin I + angiotensinogen propeptide; Homo sapiens [Yamashita 2016]
- tetradecapeptide (AG(1-14)) + H2O -> ?; Mus musculus [Ribeiro 2015]
- tetradecapeptide + H2O -> ?; Rattus norvegicus [Santos 2009]

Activators (+):
- high glucose concentration stimulates intracellular renin activity and angiotensin II generation in mesangial cells; Rattus norvegicus [Vidotti 2004]

Inhibitors (-):
- development of oral renin inhibitors and their pharmacokinetic and pharmacodynamic properties; Homo sapiens [Staessen 2006]
- not inhibited by L-Val-L-Trp and L-Ala-L-Trp; Homo sapiens [Udenigwe 2011]
- renin is not inhibited by soyasapogenol B glycyrrhetic acid, saikosaponin b2, saikosaponin c and ginsenoside Rb1; Homo sapiens [Takahashi 2010]
- (1R,5S)-3-[4-[3-(2-chloro-3,6-difluorophenoxy)propyl]phenyl]-N-cyclopropyl-N-(2,3-dichlorobenzyl)-8-azabicyclo[3.2.1]oct-2-ene-2-carboxamide; Homo sapiens [Chen 2010]
- (1S)-7-[4-[3-(2-chloro-3,6-difluorophenoxy)propyl]phenyl]-N-cyclopropyl-N-(2,3-dichlorobenzyl)-3,9-diazabicyclo[3.3.1]non-6-ene-6-carboxamide; Homo sapiens [Remen 2009]
- (1S)-7-[4-[3-(2-chloro-3,6-difluorophenoxy)propyl]phenyl]-N-cyclopropyl-N-(2,3-dichlorobenzyl)-3-oxa-9-azabicyclo[3.3.1]non-6-ene-6-carboxamide; Homo sapiens [Remen 2009]
- (1S)-7-[4-[3-(2-chloro-3,6-difluorophenoxy)propyl]phenyl]-N-cyclopropyl-N-(2,3-dichlorobenzyl)-3-thia-9-azabicyclo[3.3.1]non-6-ene-6-carboxamide 3,3-dioxide; Homo sapiens [Remen 2009]
- (1S)-7-[4-[3-(2-chloro-3,6-difluorophenoxy)propyl]phenyl]-N-cyclopropyl-N-(2,3-dichlorobenzyl)-3-thia-9-azabicyclo[3.3.1]non-6-ene-6-carboxamide 3-oxide; Homo sapiens [Remen 2009]
- (1S)-7-[4-[3-(2-chloro-3,6-difluorophenoxy)propyl]phenyl]-N-cyclopropyl-N-(3-methoxy-2-methylbenzyl)-3,9-diazabicyclo[3.3.1]non-6-ene-6-carboxamide; Homo sapiens [Remen 2009]
- (1S)-7-[4-[3-(2-chloro-3,6-difluorophenoxy)propyl]phenyl]-N-cyclopropyl-N-(3-methoxy-2-methylbenzyl)-3-oxa-9-azabicyclo[3.3.1]non-6-ene-6-carboxamide; Homo sapiens [Remen 2009]
- (1S)-7-[4-[3-(2-chloro-3,6-difluorophenoxy)propyl]phenyl]-N-cyclopropyl-N-(3-methoxy-2-methylbenzyl)-3-thia-9-azabicyclo[3.3.1]non-6-ene-6-carboxamide 3,3-dioxide; Homo sapiens [Remen 2009]
- (1S)-7-[4-[3-(2-chloro-3,6-difluorophenoxy)propyl]phenyl]-N-cyclopropyl-N-(3-methoxy-2-methylbenzyl)-3-thia-9-azabicyclo[3.3.1]non-6-ene-6-carboxamide 3-oxide; Homo sapiens [Remen 2009]
- (2R)-1-methoxy-3-([(3S,4R,5R)-4-(4-[3-[(2-methoxybenzyl)oxy]propoxy]phenyl)-5-[(4-methoxynaphthalen-2-yl)methoxy]piperidin-3-yl]oxy)propan-2-ol; Homo sapiens [Tice 2009]
- (2R)-3-amino-N-cyclopropyl-2-[4-[2-(2,6-dichloro-4-methylphenoxy)ethoxy]benzyl]-N-[3-(2-methoxyethoxy)-5-(3-methoxypropyl)benzyl]propanamide; Homo sapiens [Chen 2010]
- (2R)-6-(2,4-diamino-6-ethylpyrimidin-5-yl)-4-(3-methoxypropyl)-2-methyl-2H-1,4-benzoxazin-3(4H)-one; Homo sapiens [Sarver 2007]
- (2R,4S,5S)-5-amino-N-butyl-4-hydroxy-6-[[(4-methoxyphenyl)sulfonyl](propan-2-yl)amino]-2-methylhexanamide; Homo sapiens [Yamaguchi 2009]
- (2R,4S,5S)-5-amino-N-butyl-4-hydroxy-6-[[4-methoxy-3-(3-methoxypropoxy)benzyl](propan-2-yl)amino]-2-methylhexanamide; Homo sapiens [Yamaguchi 2009]
- (2R,4S,5S)-5-amino-N-butyl-4-hydroxy-6-[[[4-methoxy-3-(3-methoxypropoxy)phenyl]sulfonyl](propan-2-yl)amino]-2-methylhexanamide; Homo sapiens [Yamaguchi 2009]
- (2R,4S,5S,7S)-5-amino-4-hydroxy-7-[4-methoxy-3-(3-methoxypropoxy)benzyl]-2,8-dimethyl-N-(2-methyl-2-morpholin-4-ylpropyl)nonanamide; Callithrix sp., Homo sapiens [Goeschke 2007]
- (2R,4S,5S,7S)-5-amino-4-hydroxy-7-[4-methoxy-3-(3-methoxypropoxy)benzyl]-2,8-dimethyl-N-(2-morpholin-4-ylethyl)nonanamide; Callithrix sp., Homo sapiens [Goeschke 2007]
- (2R,4S,5S,7S)-5-amino-4-hydroxy-7-[4-methoxy-3-(3-methoxypropoxy)benzyl]-2,8-dimethyl-N-(2-piperidin-1-ylethyl)nonanamide; Homo sapiens [Goeschke 2007]
- (2R,4S,5S,7S)-5-amino-4-hydroxy-7-[4-methoxy-3-(3-methoxypropoxy)benzyl]-2,8-dimethyl-N-(2-pyridin-2-ylethyl)nonanamide; Callithrix sp., Homo sapiens [Goeschke 2007]
- (2R,4S,5S,7S)-5-amino-4-hydroxy-7-[4-methoxy-3-(3-methoxypropoxy)benzyl]-2,8-dimethyl-N-(2-thiomorpholin-4-ylethyl)nonanamide; Callithrix sp., Homo sapiens [Goeschke 2007]
- (2R,4S,5S,7S)-5-amino-4-hydroxy-7-[4-methoxy-3-(3-methoxypropoxy)benzyl]-2,8-dimethyl-N-(3-morpholin-4-ylpropyl)nonanamide; Callithrix sp., Homo sapiens [Goeschke 2007]
- (2R,4S,5S,7S)-5-amino-4-hydroxy-7-[4-methoxy-3-(3-methoxypropoxy)benzyl]-2,8-dimethyl-N-(4-morpholin-4-yl-4-oxobutyl)nonanamide; Callithrix sp., Homo sapiens [Goeschke 2007]
- (2R,4S,5S,7S)-5-amino-4-hydroxy-7-[4-methoxy-3-(3-methoxypropoxy)benzyl]-2,8-dimethyl-N-[3-(1H-tetrazol-5-yl)propyl]nonanamide; Callithrix sp., Homo sapiens [Goeschke 2007]
- (2R,4S,5S,7S)-5-amino-4-hydroxy-7-[4-methoxy-3-(3-methoxypropoxy)benzyl]-2,8-dimethyl-N-[3-(3-methyl-1,2,4-oxadiazol-5-yl)propyl]nonanamide; Callithrix sp., Homo sapiens [Goeschke 2007]
- (2R,4S,5S,7S)-5-amino-4-hydroxy-7-[4-methoxy-3-(3-methoxypropoxy)benzyl]-2,8-dimethyl-N-[4-(methylamino)-4-oxobutyl]nonanamide; Callithrix sp., Homo sapiens [Goeschke 2007]
- (2R,4S,5S,7S)-5-amino-4-hydroxy-7-[4-methoxy-3-(3-methoxypropoxy)benzyl]-2-methyl-N-[2-(piperidin-1-yl)ethyl]nonanamide; Homo sapiens [Politi 2009]
- (2R,4S,5S,7S)-5-amino-4-hydroxy-7-[4-methoxy-3-(3-methoxypropoxy)benzyl]-2-methyl-N-[2-(pyridin-2-yl)ethyl]nonanamide; Homo sapiens [Politi 2009]
- (2R,4S,5S,7S)-5-amino-4-hydroxy-7-[4-methoxy-3-(3-methoxypropoxy)benzyl]-2-methyl-N-[3-(1H-tetrazol-5-yl)propyl]nonanamide; Homo sapiens [Politi 2009]
- (2R,4S,5S,7S)-5-amino-4-hydroxy-7-[4-methoxy-3-(3-methoxypropoxy)benzyl]-2-methyl-N-[3-(morpholin-4-yl)propyl]nonanamide; Homo sapiens [Politi 2009]
- (2R,4S,5S,7S)-5-amino-4-hydroxy-7-[4-methoxy-3-(3-methoxypropoxy)benzyl]-N-(3-methoxypropyl)-2,8-dimethylnonanamide; Callithrix sp., Homo sapiens [Goeschke 2007]
- (2R,4S,5S,7S)-5-amino-4-hydroxy-7-[4-methoxy-3-(3-methoxypropoxy)benzyl]-N-[2-(4-methoxypiperidin-1-yl)ethyl]-2,8-dimethylnonanamide; Callithrix sp., Homo sapiens [Goeschke 2007]
- (2R,4S,5S,7S)-5-amino-4-hydroxy-N-(3-hydroxypropyl)-7-[4-methoxy-3-(3-methoxypropoxy)benzyl]-2,8-dimethylnonanamide; Callithrix sp., Homo sapiens [Goeschke 2007]
- (2R,4S,5S,7S)-5-amino-4-hydroxy-N-(4-hydroxybutyl)-7-[4-methoxy-3-(3-methoxypropoxy)benzyl]-2,8-dimethylnonanamide; Callithrix sp., Homo sapiens [Goeschke 2007]
- (2R,4S,5S,7S)-5-amino-4-hydroxy-N-[(4-hydroxypiperidin-1-yl)methyl]-7-[4-methoxy-3-(3-methoxypropoxy)benzyl]-2-methylnonanamide; Homo sapiens [Politi 2009]
- (2R,4S,5S,7S)-5-amino-4-hydroxy-N-[2-(4-hydroxypiperidin-1-yl)ethyl]-7-[4-methoxy-3-(3-methoxypropoxy)benzyl]-2,8-dimethylnonanamide; Callithrix sp., Homo sapiens [Goeschke 2007]
- (2R,4S,5S,7S)-5-amino-4-hydroxy-N-[3-(1H-imidazol-4-yl)propyl]-7-[4-methoxy-3-(3-methoxypropoxy)benzyl]-2,8-dimethylnonanamide; Callithrix sp., Homo sapiens [Goeschke 2007]
- (2R,4S,5S,7S)-5-amino-4-hydroxy-N-[4-[(2-methoxyethyl)amino]-4-oxobutyl]-7-[4-methoxy-3-(3-methoxypropoxy)benzyl]-2,8-dimethylnonanamide; Callithrix sp., Homo sapiens [Goeschke 2007]
- (2R,4S,5S,7S)-5-amino-7-[3-(2-amino-2-oxoethoxy)-4-methoxybenzyl]-N-butyl-4-hydroxy-2,8-dimethylnonanamide; Callithrix sp., Homo sapiens [Goeschke 2007]
- (2R,4S,5S,7S)-5-amino-7-[3-(2-amino-2-oxoethoxy)-4-methoxybenzyl]-N-butyl-4-hydroxy-2-methylnonanamide; Homo sapiens [Politi 2009]

References:
[Faust 1987] Faust, P.L.; Chirgwin, J.M.; Kornfeld, S. Renin, a secretory glycoprotein, acquires phosphomannosyl residues (1987), J. Cell Biol., 105, 1947-1955.
[Inagami 1985] Inagami, T.; Misono, K.; Chang, J.J.; Takii, Y.; Dykes, C. Renin and general aspartyl proteases: Differences and similarities in structure and function (1985), Aspartic Proteinases and their Inhibitors, Proc. FEBS Adv. Course, Meeting Date 1984 (Kostka, V. , ed. ), de Gruyter, Berlin, New York, , 318-337.
[Tree 1984] Tree, M.; Brown, J.J.; Leckie, B.J.; Lever, A.F.; Manthem, P.; Morton, J.J.; Robertson, J.I.; Szelke, M.; Webb, D. The renin-angiotensin converting enzyme cascade (1984), Biochem. Soc. Trans., 12, 948-951.
[Norman 1991] Norman, J.A.; Hadjilambris, O.; Baska, R.; Sharp, D.Y.; Kumar, R. Stable expression, secretion, and characterization of active human renin in mammalian cells (1991), Mol. Pharmacol., 41, 53-59.
[Hirose 1982] Hirose, S.; Ohsawa, T.; Inagami, T.; Murakami, K. Brain renin from bovine anterior pituitary (1982), J. Biol. Chem., 257, 6316-6321.
[Tokita 1995] Tokita, Y.; Oda, H.; Franco-Saenz, R.; Mulrow, P.J. Role of the tissue renin-angiotensin system in the action of angiotensin-converting enzyme inhibitors (1995), Proc. Soc. Exp. Biol. Med., 208, 391-396.
[Slater 1981a] Slater, E.E. Renin (1981), Methods Enzymol., 80, 427-442.
[Takaori 1993] Takaori, K.; Kim, S.; Fukamizu, A.; Sagara, M.; Hosoi, M.; Katsuki, M.; Murakami, K.; Yamamoto, K. Biochemical characteristics of human renin expressed in transgenic mice (1993), Clin. Sci., 84, 21-29.
[Matoba 1978] Matoba, T.; Murakami, K.; Inagami, T. Rat renin: Purification and characterization (1978), Biochim. Biophys. Acta, 526, 560-571.
[Yamauchi 1992] Yamauchi, T.; Suzuki, F.; Takahashi, A.; Tsutsumi, I.; Hori, H.; Watanabe, T.; Ishizuka, Y.; Nakamura, Y.; Muakami, K. Expression of rat renin in mammalian cells and its purification (1992), Clin. Exp. Hypertens. A, 14, 377-392.
[Inagami 1977] Inagami, T.; Murakami, K. Pure renin (1977), J. Biol. Chem., 252, 2978-2983.
[Campbell 1991] Campbell, D.J.; Valentijn, A.J.; Condron, R. Purification and amino-terminal sequence of rat kidney renin: Evidence for a two-chain structure (1991), J. Hypertens., 9, 29-33.
[Evans 1990] Evans, D.B.; Cornette, J.C.; Sawyer, T.K.; Staples, D.J.; De Vaux, A.E.; Sharma, S.K. Substrate specificity and inhibitor structure-activity relationships of recombinant human renin: Implications in the in vivo evaluation of renin inhibitors (1990), Biotechnol. Appl. Biochem., 12, 161-175.
[Valdenaire 1999] Valdenaire, O.; Breu, V.; Giller, T.; Bur, D.; Fischli, W. Cloning and characterization of marmoset renin: Comparison with human renin (1999), J. Cardiovasc. Pharmacol., 34, 893-897.
[Vlahos 1990] Vlahos, C.J.; Walls, J.D.; Berg, D.T.; Grinnel, B.W. The purification and characterization of recombinant human renin expressed in the human kidney cell line 293 (1990), Biochem. Biophys. Res. Commun., 171, 375-383.
[Pilote 1995] Pilote, L.; McKercher, G.; Thibeault, D.; Lamarre, D. Enzymatic characterization of purified recombinant human renin (1995), Biochem. Cell Biol., 73, 163-170.
[Shenoy 1997] Shenoy, U.; Cassis, L. Characterization of renin activity in brown adipose tissue (1997), Am. J. Physiol., 272, 989-999.
[Seo 1998] Seo, S.; Landry, D.W.; Oliver, J.A. Renin inhibits the vasorelaxation induced by nitroso albumin (1998), Biochem. Biophys. Res. Commun., 250, 94-98.
[Hosoi 1991] Hosoi, M.; Kim, S.; Yamauchi, T.; Watanabe, T.; Murakami, K.; Suzuki, F.; Takahashi, A.; Nakamura, Y.; Yamamoto, K. Similarity between physiochemical properties of recombinant rat prorenin and native inactive renin (1991), Biochem. J., 275, 727-731.
[Sielecki 1989] Sielecki, A.R.; Hayakawa, K.; Fujinaga, M.; Murphy, M.E.P.; Fraser, M.; Muir, S.K.; Carilli, C.T.; Lewicki, J.A.; Baxter, J.D.; James, M.N.G. Structure of recombinant human renin, a target for carciovascular-active drugs, at 2.5 A resolution (1989), Science, 243, 1346-1351.
[Holzman 1991] Holzman, T.F.; Chung, C.C.; Edalji, R.; Egan, D.A.; Martin, M.; Gubbins, E.J.; Krafft, G.A.; Wang, G.T.; Thomas, A.M.; Rosenberg, S.H.; Hutchins, C. Characterization of recombinant human renin: Kinetics, pH-stability, and peptidomimetic inhibitor binding (1991), J. Protein Chem., 10, 553-563.
[Andrade 2002] Andrade, A.Q.; Casarini, D.E.; Schor, N.; Boim, M.A. Characterization of renin mRNA expression and enzyme activity in rat and mouse mesangial cells (2002), Braz. J. Med. Biol. Res., 35, 17-24.
[Vidotti 2004] Vidotti, D.B.; Casarini, D.E.; Cristovam, P.C.; Leite, C.A.; Schor, N.; Boim, M.A. High glucose concentration stimulates intracellular renin activity and angiotensin II generation in rat mesangial cells (2004), Am. J. Physiol. Renal Physiol., 286, F1039-F1045.
[Valencia 2006] Valencia, J.C.; Pacheco-Rodriguez, G.; Carmona, A.K.; Xavier, J.; Bruneval, P.; Riemenschneider, W.K.; Ikeda, Y.; Yu, Z.X.; Ferrans, V.J.; Moss, J. Tissue-specific renin-angiotensin system in pulmonary lymphangioleiomyomatosis (2006), Am. J. Respir. Cell Mol. Biol., 35, 40-47.
[Uddin 2004] Uddin, M.; Harris-Nelson, N. Renin activity and angiotensin I concentration in genetically selective inbred line of hypertensive mice (2004), Biochem. Biophys. Res. Commun., 316, 842-844.
[Yuan 2006] Yuan, L.; Wu, J.; Aluko, R.E.; Ye, X. Kinetics of renin inhibition by sodium houttuyfonate analogs (2006), Biosci. Biotechnol. Biochem., 70, 2275-2280.
[Schwartz 2005] Schwartz, G.L.; Turner, S.T. Screening for primary aldosteronism in essential hypertension: diagnostic accuracy of the ratio of plasma aldosterone concentration to plasma renin activity (2005), Clin. Chem., 51, 386-394.
[Unger 2004] Unger, N.; Lopez Schmidt, I.; Pitt, C.; Walz, M.K.; Philipp, T.; Mann, K.; Petersenn, S. Comparison of active renin concentration and plasma renin activity for the diagnosis of primary hyperaldosteronism in patients with an adrenal mass (2004), Eur. J. Endocrinol., 150, 517-523.
[Elased 2005] Elased, K.M.; Cool, D.R.; Morris, M. Novel mass spectrometric methods for evaluation of plasma angiotensin converting enzyme 1 and renin activity (2005), Hypertension, 46, 953-959.
[Nabi 2006] Nabi, A.H.; Kageshima, A.; Uddin, M.N.; Nakagawa, T.; Park, E.Y.; Suzuki, F. Binding properties of rat prorenin and renin to the recombinant rat renin/prorenin receptor prepared by a baculovirus expression system (2006), Int. J. Mol. Med., 18, 483-488.
[Ferrari 2004] Ferrari, P.; Shaw, S.G.; Nicod, J.; Saner, E.; Nussberger, J. Active renin versus plasma renin activity to define aldosterone-to-renin ratio for primary aldosteronism (2004), J. Hypertens., 22, 377-381.
[Cobankara 2005] Cobankara, V.; Oztuerk, M.A.; Kiraz, S.; Ertenli, I.; Haznedaroglu, I.C.; Pay, S.; Calgueneri, M. Renin and angiotensin-converting enzyme (ACE) as active components of the local synovial renin-angiotensin system in rheumatoid arthritis (2005), Rheumatol. Int., 25, 285-291.
[Sarver 2007] Sarver, R.W.; Peevers, J.; Cody, W.L.; Ciske, F.L.; Dyer, J.; Emerson, S.D.; Hagadorn, J.C.; Holsworth, D.D.; Jalaie, M.; Kaufman, M.; Mastronardi, M.; McConnell, P.; Powell, N.A.; Quin, J.; Van Huis, C.A.; Zhang, E.; Mochalkin, I. Binding thermodynamics of substituted diaminopyrimidine renin inhibitors (2007), Anal. Biochem., 360, 30-40.
[Nakagawa 2007] Nakagawa, T.; Akaki, J.; Satou, R.; Takaya, M.; Iwata, H.; Katsurada, A.; Nishiuchi, K.; Ohmura, Y.; Suzuki, F.; Nakamura, Y. The His-Pro-Phe motif of angiotensinogen is a crucial determinant of the substrate specificity of renin (2007), Biol. Chem., 388, 237-246.
[Bukhtiyarov 2007] Bukhtiyarov, Y.; Zecher, M.; Panemangalore, R.; Wu, Z.; Bruno, J.G.; Yuan, J.; Xu, Z.; Dillard, L.W.; McGeehan, G.M.; Harrison, R.K.; Scott, B.B. Cloning, characterization and site-directed mutagenesis of canine renin (2007), J. Biochem., 142, 671-680.
[Goeschke 2007] Goeschke, R.; Stutz, S.; Rasetti, V.; Cohen, N.C.; Rahuel, J.; Rigollier, P.; Baum, H.P.; Forgiarini, P.; Schnell, C.R.; Wagner, T.; Gruetter, M.G.; Fuhrer, W.; Schilling, W.; Cumin, F.; Wood, J.M.; Maibaum, J. Novel 2,7-dialkyl-substituted 5(S)-amino-4(S)-hydroxy-8-phenyl-octanecarboxamide transition state peptidomimetics are potent and orally active inhibitors of human renin (2007), J. Med. Chem., 50, 4818-4831.
[Staessen 2006] Staessen, J.A.; Li, Y.; Richart, T. Oral renin inhibitors (2006), Lancet, 368, 1449-1456.
[Whaley-Connell 2008] Whaley-Connell, A.; Habibi, J.; Cooper, S.A.; Demarco, V.G.; Hayden, M.R.; Stump, C.S.; Link, D.; Ferrario, C.M.; Sowers, J.R. Effect of renin inhibition and AT1R blockade on myocardial remodeling in the transgenic Ren2 rat (2008), Am. J. Physiol. Endocrinol. Metab., 295, E103-E109.
[Hong 2008] Hong, Y.; Dingemanse, J.; Mager, D.E. Pharmacokinetic/pharmacodynamic modeling of renin biomarkers in subjects treated with the renin inhibitor aliskiren (2008), Clin. Pharmacol. Ther., 84, 136-143.
[Lastra 2009] Lastra, G.; Habibi, J.; Whaley-Connell, A.T.; Manrique, C.; Hayden, M.R.; Rehmer, J.; Patel, K.; Ferrario, C.; Sowers, J.R. Direct renin inhibition improves systemic insulin resistance and skeletal muscle glucose transport in a transgenic rodent model of tissue renin overexpression (2009), Endocrinology, 150, 2561-2568.
[Bezencon 2009] Bezencon, O.; Bur, D.; Weller, T.; Richard-Bildstein, S.; Remen, L.; Sifferlen, T.; Corminboeuf, O.; Grisostomi, C.; Boss, C.; Prade, L.; Delahaye, S.; Treiber, A.; Strickner, P.; Binkert, C.; Hess, P.; Steiner, B.; Fischli, W. Design and preparation of potent, nonpeptidic, bioavailable renin inhibitors (dagger) (2009), J. Med. Chem., 52, 3689-3702.
[Garcia 2010] Garcia, P.; Schwenzer, S.; Slotta, J.E.; Scheuer, C.; Tami, A.E.; Holstein, J.H.; Histing, T.; Burkhardt, M.; Pohlemann, T.; Menger, M.D. Inhibition of angiotensin-converting enzyme stimulates fracture healing and periosteal callus formation - role of a local renin-angiotensin system (2010), Br. J. Pharmacol., 159, 1672-1680.
[Riccioni 2009] Riccioni, G.; Vitulano, N.; D’Orazio, N.; Bellocci, F. Aliskiren, the first approved renin inhibitor: Clinical application and safety in the treatment of hypertension (2009), Adv. Ther., 26, 700-710.
[Gonzalez-Villalobos 2010] Gonzalez-Villalobos, R.A.; Satou, R.; Ohashi, N.; Semprun-Prieto, L.C.; Katsurada, A.; Kim, C.; Upchurch, G.M.; Prieto, M.C.; Kobori, H.; Navar, L.G. Intrarenal mouse renin-angiotensin system during ANG II-induced hypertension and ACE inhibition (2010), Am. J. Physiol. Renal Physiol., 298, F150-F157.
[Whaley-Connell 2010] Whaley-Connell, A.; Nistala, R.; Habibi, J.; Hayden, M.R.; Schneider, R.I.; Johnson, M.S.; Tilmon, R.; Rehmer, N.; Ferrario, C.M.; Sowers, J.R. Comparative effect of direct renin inhibition and AT1R blockade on glomerular filtration barrier injury in the transgenic Ren2 rat (2010), Am. J. Physiol. Renal Physiol., 298, F655-F661.
[Israili 2010] Israili, Z.H.; Velasco, M.; Bermudez, V. Direct renin inhibitors as antihypertensive agents (2010), Am. J. Ther., 17, 237-254.
[Takahashi 2010] Takahashi, S.; Hori, K.; Hokari, M.; Gotoh, T.; Sugiyama, T. Inhibition of human renin activity by saponins (2010), Biomed. Res., 31, 155-159.
[Tice 2009] Tice, C.M.; Xu, Z.; Yuan, J.; Simpson, R.D.; Cacatian, S.T.; Flaherty, P.T.; Zhao, W.; Guo, J.; Ishchenko, A.; Singh, S.B.; Wu, Z.; Scott, B.B.; Bukhtiyarov, Y.; Berbaum, J.; Mason, J.; Panemangalore, R.; Cappiello, M.G.; Mueller, D.; Harrison, R.K.; McGeehan, G.M.; Dillard, L.W.; Baldwin, J.J.; Claremon, D.A. Design and optimization of renin inhibitors: Orally bioavailable alkyl amines (2009), Bioorg. Med. Chem. Lett., 19, 3541-3545.
[Yamaguchi 2009] Yamaguchi, Y.; Menear, K.; Cohen, N.C.; Mah, R.; Cumin, F.; Schnell, C.; Wood, J.M.; Maibaum, J. The P1N-isopropyl motif bearing hydroxyethylene dipeptide isostere analogues of aliskiren are in vitro potent inhibitors of the human aspartyl protease renin (2009), Bioorg. Med. Chem. Lett., 19, 4863-4867.
[Remen 2009] Remen, L.; Bezencon, O.; Richard-Bildstein, S.; Bur, D.; Prade, L.; Corminboeuf, O.; Boss, C.; Grisostomi, C.; Sifferlen, T.; Strickner, P.; Hess, P.; Delahaye, S.; Treiber, A.; Weller, T.; Binkert, C.; Steiner, B.; Fischli, W. New classes of potent and bioavailable human renin inhibitors (2009), Bioorg. Med. Chem. Lett., 19, 6762-6765.
[Chen 2010] Chen, A.; Bayly, C.; Bezencon, O.; Richard-Bildstein, S.; Dube, D.; Dube, L.; Gagne, S.; Gallant, M.; Gaudreault, M.; Grimm, E.; Houle, R.; Lacombe, P.; Laliberte, S.; Levesque, J.F.; Liu, S.; MacDonald, D.; Mackay, B.; Martin, D.; McKay, D.; Powell, D.; Remen, L.; Soisson, S.; Toulmond, S. Design and optimization of a substituted amino propanamide series of renin inhibitors for the treatment of hypertension (2010), Bioorg. Med. Chem. Lett., 20, 2204-2209.
[Xu 2010] Xu, Z.; Cacatian, S.; Yuan, J.; Simpson, R.D.; Jia, L.; Zhao, W.; Tice, C.M.; Flaherty, P.T.; Guo, J.; Ishchenko, A.; Singh, S.B.; Wu, Z.; McKeever, B.M.; Scott, B.B.; Bukhtiyarov, Y.; Berbaum, J.; Mason, J.; Panemangalore, R.; Cappiello, M.G.; Bentley, R.; Doe, C.P.; Harrison, R.K.; McGeehan, G.M.; Dillard, L.W. Optimization of orally bioavailable alkyl amine renin inhibitors (2010), Bioorg. Med. Chem. Lett., 20, 694-699.
[Burke 2010] Burke, S.L.; Evans, R.G.; Head, G.A. Effects of chronic sympatho-inhibition on reflex control of renal blood flow and plasma renin activity in renovascular hypertension (2010), Br. J. Pharmacol., 159, 438-448.
[Mende 2010] Mende, C.W. Application of direct renin inhibition to chronic kidney disease (2010), Cardiovasc. Drugs Ther., 24, 139-149.
[Schmieder 2009] Schmieder, R.E.; Philipp, T.; Guerediaga, J.; Gorostidi, M.; Smith, B.; Weissbach, N.; Maboudian, M.; Botha, J.; van Ingen, H. Long-term antihypertensive efficacy and safety of the oral direct renin inhibitor aliskiren: a 12-month randomized, double-blind comparator trial with hydrochlorothiazide (2009), Circulation, 119, 417-425.
[Solomon 2009] Solomon, S.D.; Appelbaum, E.; Manning, W.J.; Verma, A.; Berglund, T.; Lukashevich, V.; Cherif Papst, C.; Smith, B.A.; Dahloef, B.; Dahloef, B. Effect of the direct renin inhibitor aliskiren, the angiotensin receptor blocker losartan, or both on left ventricular mass in patients with hypertension and left ventricular hypertrophy (2009), Circulation, 119, 530-537.
[Rademaker 2009] Rademaker, M.T.; Charles, C.J.; Nicholls, M.G.; Richards, A.M. Urocortin 2 inhibits furosemide-induced activation of renin and enhances renal function and diuretic responsiveness in experimental heart failure (2009), Circulation, 2, 532-540.
[Puig 2009] Puig, J.G.; Schunkert, H.; Taylor, A.A.; Boye, S.; Jin, J.; Keefe, D.L. Evaluation of the dose--response relationship of aliskiren, a direct renin inhibitor, in an 8-week, multicenter, randomized, double-blind, parallel-group, placebo-controlled study in adult patients with stage 1 or 2 essential hypertension (2009), Clin. Ther., 31, 2839-2850.
[Komers 2009] Komers, R. What is the role of renin inhibition in the treatment of diabetic kidney disease? (2009), Curr. Diab. Rep., 9, 447-452.
[Pinto 2009] Pinto, R.; Gradman, A.H. Direct renin inhibition: an update (2009), Curr. Hypertens. Rep., 11, 456-462.
[Duesing 2009] Duesing, R.; Sellers, F. ACE inhibitors, angiotensin receptor blockers and direct renin inhibitors in combination: a review of their role after the ONTARGET trial (2009), Curr. Med. Res. Opin., 25, 2287-2301.
[Moutzouri 2010] Moutzouri, E.; Florentin, M.; Elisaf, M.S.; Mikhailidis, D.P.; Liberopoulos, E.N. Aliskiren, a directrenin inhibitor, in clinical practice: a new approach in the treatment of hypertension (2010), Curr. Vasc. Pharmacol., 8, 344-362.
[Tapaninen 2010a] Tapaninen, T.; Neuvonen, P.J.; Niemi, M. Rifampicin reduces the plasma concentrations and the renin-inhibiting effect of aliskiren (2010), Eur. J. Clin. Pharmacol., 66, 497-502.
[Tapaninen 2010b] Tapaninen, T.; Neuvonen, P.J.; Niemi, M. Effect of ABCB1 haplotypes on the pharmacokinetics and renin-inhibiting effect of aliskiren (2010), Eur. J. Clin. Pharmacol., 66, 865-870.
[Politi 2009] Politi, A.; Durdagi, S.; Moutevelis-Minakakis, P.; Kokotos, G.; Papadopoulos, M.G.; Mavromoustakos, T. Application of 3D QSAR CoMFA/CoMSIA and in silico docking studies on novel renin inhibitors against cardiovascular diseases (2009), Eur. J. Med. Chem., 44, 3703-3711.
[Morales-Suarez-Varela 2010] Morales-Suarez-Varela, M.M.; Mansego, M.L.; Martin-Escudero, J.C.; Llopis-Gonzalez, A.; Chaves, F.J.; Lopez-Izquierdo, R.; Frutos-Llanes, R.; Vicedo-Cabrera, A.M. How ineffective hypertension control in subjects treated with angiotensin-converting enzyme inhibitors is related to polymorphisms in the renin-angiotensin-aldosterone system (2010), Eur. J. Pharm. Sci., 39, 380-386.
[Danser 2010] Danser, A.H. The increase in renin during renin inhibition: does it result in harmful effects by the (pro)renin receptor? (2010), Hypertens. Res., 33, 4-10.
[Schneider 2010] Schneider, M.P.; Hua, T.A.; Boehm, M.; Wachtell, K.; Kjeldsen, S.E.; Schmieder, R.E. Prevention of atrial fibrillation by renin-angiotensin system inhibition a meta-analysis (2010), J. Am. Coll. Cardiol., 55, 2299-2307.
[Kher 2009] Kher, V. Renin inhibition - benefit beyond hypertension control (2009), J. Assoc. Physicians India, 57, 518-20, 525.
[Hannila-Handelberg 2010] Hannila-Handelberg, T.; Kontula, K.K.; Paukku, K.; Lehtonen, J.Y.; Virtamo, J.; Tikkanen, I.; Hiltunen, T.P. Common genetic variations of the renin-angiotensin-aldosterone system and response to acute angiotensin I-converting enzyme inhibition in essential hypertension (2010), J. Hypertens., 28, 771-779.
[Santos 2009] Santos, C.F.; Akashi, A.E.; Dionisio, T.J.; Sipert, C.R.; Didier, D.N.; Greene, A.S.; Oliveira, S.H.; Pereira, H.J.; Becari, C.; Oliveira, E.B.; Salgado, M.C. Characterization of a local renin-angiotensin system in rat gingival tissue (2009), J. Periodontol., 80, 130-139.
[Doulton 2009] Doulton, T.W.; MacGregor, G.A. Combination renin-angiotensin system blockade with the renin inhibitor aliskiren in hypertension (2009), J. Renin Angiotensin Aldosterone Syst., 10, 185-189.
[Sever 2009] Sever, P.S.; Gradman, A.H.; Azizi, M. Managing cardiovascular and renal risk: the potential of direct renin inhibition (2009), J. Renin Angiotensin Aldosterone Syst., 10, 65-76.
[Ferrario 2010] Ferrario, C.M. Addressing the theoretical and clinical advantages of combination therapy with inhibitors of the renin-angiotensin-aldosterone system: antihypertensive effects and benefits beyond BP control (2010), Life Sci., 86, 289-299.
[Mueller 2010] Mueller, A.; Schweizer, J.; Kirch, W.; Schindler, C.; Schindler, C. [Current status of antihypertensive drug treatment in primary care practice at launch of the new renin inhibitor aliskiren (RASANT)] (2010), Med. Klin., 105, 155-162.
[Hollenberg 2010] Hollenberg, N.K. Direct renin inhibition and the kidney (2010), Nat. Rev. Nephrol., 6, 49-55.
[Hanessian 2010] Hanessian, S.; Guesne, S.; Chenard, E. Total synthesis of "aliskiren": the first renin inhibitor in clinical practice for hypertension (2010), Org. Lett., 12, 1816-1819.
[Udenigwe 2011] Udenigwe, C.; Li, H.; Aluko, R. Quantitative structure-activity relationship modeling of renin-inhibiting dipeptides (2011), Amino Acids, 2011, 1-8.
[Wedatilake 2011] Wedatilake, Y.N.; Scanlon, M.J.; Barnes, S.C. The clinical utility of two renin mass methods to detect primary hyperaldosteronism compared with renin activity (2011), Ann. Clin. Biochem., 48, 256-262.
[Kondo 2010] Kondo, T.; Goto, R.; Sonoda, K.; Yasuda, T.; Ono, K.; Takaki, Y.; Yatsuda, R.; Miyamura, N.; Araki, E. Plasma renin activity and aldosterone concentration are not altered by the novel calcium channel antagonist, azelnidipine, in hypertensive patients (2010), Intern. Med., 49, 637-643.
[Yamashita 2016] Yamashita, S.; Shibata, N.; Boku-Ikeda, A.; Abe, E.; Inayama, A.; Yamaguchi, T.; Higuma, A.; Inagaki, K.; Tsuyuzaki, T.; Iwamoto, S.; Ohno, S.; Yokogawa, T.; Nishikawa, K.; Biswas, K.B.; Nabi, A.H.; Nakagawa, T.; Suzuki, F.; Ebihara, A. Escherichia coli-based production of recombinant ovine angiotensinogen and its characterization as a renin substrate (2016), BMC Biotechnol., 16, 33 .
[Girgih 2015] Girgih, A.T.; Nwachukwu, I.D.; Hasan, F.; Fagbemi, T.N.; Gill, T.; Aluko, R.E. Kinetics of the inhibition of renin and angiotensin I-converting enzyme by cod (Gadus morhua) protein hydrolysates and their antihypertensive effects in spontaneously hypertensive rats (2015), Food Nutr. Res., 59, 29788 .
[Fu 2017] Fu, Y.; Alashi, A.M.; Young, J.F.; Therkildsen, M.; Aluko, R.E. Enzyme inhibition kinetics and molecular interactions of patatin peptides with angiotensin I-converting enzyme and renin (2017), Int. J. Biol. Macromol., 101, 207-213 .
[Riedel 2016] Riedel, J.; Badewien-Rentzsch, B.; Kohn, B.; Hoeke, L.; Einspanier, R. Characterization of key genes of the renin-angiotensin system in mature feline adipocytes and during invitro adipogenesis (2016), J. Anim. Physiol. Anim. Nutr. (Berl.), 100, 1139-1148 .
[Yan 2019] Yan, Y.; Zhou, A.; Carrell, R.W.; Read, R.J. Structural basis for the specificity of renin-mediated angiotensinogen cleavage (2019), J. Biol. Chem., 294, 2353-2364 .
[Ribeiro 2015] Ribeiro, A.A.; Palomino, Z.; Lima, M.P.; Souza, L.E.; Ferreira, D.S.; Pesquero, J.B.; Irigoyen, M.C.; Pesquero, J.L.; Casarini, D.E. Characterization of the renal renin-angiotensin system in transgenic mice that express rat tonin (2015), J. Renin Angiotensin Aldosterone Syst., 16, 947-955 .
[Wilkinson 2017] Wilkinson, M.C.; Nightingale, D.J.H.; Harrison, R.A.; Wagstaff, S.C. Isolation and characterization of renin-like aspartic-proteases from Echis ocellatus venom (2017), Toxicon, 137, 92-94 .